# ROBO1
Organism: Homo sapiens
Protein name: Roundabout homolog 1

Ligands in cell-cell communication lists:
1. SLIT1 (Slit homolog 1 protein): listed by Baccin 2019 (via LIANA), CellChatDB v2, CellPhoneDB v5, CellTalkDB, Cellinker (via LIANA), ConnectomeDB2025, EMBRACE (via LIANA), HPMR (via LIANA), ICELLNET (via LIANA), ICELLNET v2, LIANA consensus, LRdb, NicheNet v1, NicheNet v2, OmniPath ligrecextra, Ramilowski 2015, connectomeDB2020, iTALK; SLIT signalling; secreted signaling; Signaling by SLIT and NTRK-like protein; ligand-receptor; secreted ligand; inferred from the human pair; literature supported; stimulation; PMID 10102268, 21600986, 15207848, 17392456, 10433822, 24560577, 14761655, 16713569
2. SLIT2 (Slit homolog 2 protein): listed by Baccin 2019 (via LIANA), CellChatDB v2, CellPhoneDB v5, CellTalkDB, Cellinker (via LIANA), ConnectomeDB2025, EMBRACE (via LIANA), LIANA consensus, LRdb, NicheNet v1, NicheNet v2, OmniPath ligrecextra, Ramilowski 2015, Raredon 2019, connectomeDB2020, iTALK; SLIT signalling; secreted signaling; Signaling by SLIT and NTRK-like protein; ligand-receptor; secreted ligand; inferred from the human pair; literature supported; stimulation; SLIT; PMID 10102268, 17848514, 31217826
3. NCAM1 (Neural cell adhesion molecule 1): listed by Baccin 2019 (via LIANA), CellTalkDB, Cellinker (via LIANA), ConnectomeDB2025, EMBRACE (via LIANA), HPMR (via LIANA), LIANA consensus, LRdb, NicheNet v1, NicheNet v2, OmniPath ligrecextra, Ramilowski 2015, Raredon 2019, connectomeDB2020, iTALK; plasma membrane ligand; literature supported; stimulation; Cell-cell adhesion; PMID 16226035
4. SLIT3 (Slit homolog 3 protein): listed by CellTalkDB, ConnectomeDB2025, LIANA consensus, NicheNet v2, connectomeDB2020; secreted ligand; PMID 30288875, 19741192, 29504949
5. MPIG6B (Megakaryocyte and platelet inhibitory receptor G6b): listed by Cellinker (via LIANA), NicheNet v2
6. ROBO1 (Roundabout homolog 1): listed by ConnectomeDB2025, connectomeDB2020; plasma membrane ligand; PMID 12504588
7. ROBO2 (Roundabout homolog 2): listed by ConnectomeDB2025, NicheNet v1; predicted; PMID 12504588
8. ICAM5 (Intercellular adhesion molecule 5): listed by NicheNet v1; predicted
9. ROBO3 (Roundabout homolog 3): listed by ConnectomeDB2025; PMID 16226035